Candidate Homo sapiens genes, from OCR of the figure and alias matching: AGO4, DDR2, DDR1

Caption: At RdDM target loci where DNA methylation is AtRRP6L1-dependent, AtRRP6L1 retains Pol V-generated non-coding RNAs at sites of transcription, allowing for prolonged association of transcripts with chromatin for their scaffold function. Since AtRRP6L1 is also required for Pol IV-dependent siRNA production, AtRRP6L1 possibly also helps to retain Pol IV-transcribed non-coding RNAs, thereby facilitating synthesis of double-stranded RNAs by RDR2 and subsequent production of 24 nt siRNAs. In the absence of AtRRP6L1, these important non-coding RNAs in the RdDM pathway may be quickly released from the chromatin upon transcription termination, resulting in DNA hypomethylation. For simplicity, not all known RdDM components are shown.
Paper: An Rrp6-like Protein Positively Regulates Non-coding RNA Levels and DNA Methylation in Arabidopsis. Huiming Zhang, et al. Mol Cell. ;54(3):418-430. PMC4023806, F7
Pathway figure: An Rrp6-like Protein Positively Regulates Non-coding RNA Levels and DNA Methylation in Arabidopsis
